MNXR131791: cystathionine gamma-synthase

Reaction: O-phospho-L-homoserine (MNXM1334) + H2O (WATER) = 2-oxobutanoate (MNXM159) + NH4(+) (MNXM729302) + phosphate (MNXM9)
Mass and charge balanced.
Compounds:
- O-phospho-L-homoserine (MNXM1334; chebi:57590), C4H8NO6P, charge -2, SMILES [NH3+][C@@H](CCOP(=O)([O-])[O-])C(=O)[O-]
- H2O (WATER; mnx:WATER), H2O, charge 0, SMILES [H]O[H]
- 2-oxobutanoate (MNXM159; chebi:16763), C4H5O3, charge -1, SMILES CCC(=O)C(=O)[O-]
- NH4(+) (MNXM729302; chebi:28938), H4N, charge 1, SMILES [H][N+]([H])([H])[H]
- phosphate (MNXM9; chebi:43474), HO4P, charge -2, SMILES [H]OP(=O)([O-])[O-]
EC numbers: 2.5.1.48 (cystathionine gamma-synthase)

The same reaction in each source database:
- SABIO-RK 13151: H2O + O-Phospho-L-homoserine = Phosphate + NH3 + 2-Oxobutyrate
